# NOTCH1 mutation
KEGG variant 4851v2, Homo sapiens
Type: Loss of function
Gene: NOTCH1  notch receptor 1

Variations:
  mutations; OmimVar: 190198

Networks:
  NOTCH signaling (nt06511)

Diseases:
  Aortic valve disease (H00554)
  Adams-Oliver syndrome (H01413)

References:
  Masek J and Andersson ER. The developmental biology of genetic Notch disorders. Development 144:1743-1763 (2017) PMID:28512196
  Zhou B et al. Notch signaling pathway: architecture, disease, and therapeutics. Signal Transduct Target Ther 7:95 (2022) PMID:35332121
